Caption: Glycocalyx‐involved pathophysiology of preeclampsia and HELLP syndrome. AP, alternative pathway; APC, alternative pathway of complement; H, complement factor HPlGF, placental growth factor; sFlt‐1, soluble fms‐like tyrosine kinase 1
Paper: Endothelial Glycocalyx: The Missing Link Between Angiogenic Imbalance in Preeclampsia and Systemic Inflammation in HELLP Syndrome. Anthony Atallah, et al. Compr Physiol. 2025 Aug 01;15(4). PMC12314582, F5
Pathway figure: Glycocalyx‐involved pathophysiology of preeclampsia and HELLP syndrome
